Text mining of the figure suggests these Homo sapiens genes: SRC, RHOA, RHO, CDC42

Caption: A new calpain-dependent switch that controls cell spreading and retraction. This schematic illustrates the calpain-dependent switch that controls the direction of integrin signaling. In this model, ligand binding to integrins induces not only Rac- and cdc42-dependent cell spreading signals, but also phosphorylation of the cytoplasmic domain of β3 and elevation of intracellular calcium levels that activate calpain. Tyrosine phosphorylation at Y759 of β3 protects the c-Src binding site in the C-terminal domain of β3 from calpain cleavage. The β3-associated c-Src facilitates cell spreading by inhibiting RhoA-dependent cell retraction signals. In spread cells, Y759 of β3 becomes dephosphorylated, allowing β3 cleavage by calpain. Removal of the c-Src binding site in β3 by calpain relieves the local inhibitory effect of c-Src on the RhoA-ROCK signaling pathway, activates RhoA-dependent cell retraction, and thus switches the outcome of local integrin signaling from mediating cell spreading to retraction. However, the possible involvement of additional pathways is not totally excluded.
Paper: A molecular switch that controls cell spreading and retraction. Panagiotis Flevaris, et al. J Cell Biol. 2007 Nov 5;179(3):553-565. PMC2064799, Figure 9
Pathway figure: New calpain-dependent switch that controls cell spreading and retraction
